Gan (MGI:MGI:1890619)
GO-CAM causal activity model. Organism: Mus musculus.

Annotated activities:
- Gan acts causally upstream of or within cytoskeleton organization [sequence orthology: PMID 11062483]